# RAFFAELE_EXP.2_2-4H_MYB30OX/WT_UP

Organism: Arabidopsis thaliana
Source: PlantGSEA

Significantly induced-regulated in 2-4h / Exp. 2 upon inoculated MYB30ox compared to inoculated wild-type (Table S1 PubmedID:18326828)

Genes (188):
4CL5, AAC2, ABCB14, ABCG40, AGP12, AIR12, ALDH2C4, AOC3, ARGAH2, AT1G02360, AT1G06000, AT1G07160, AT1G19450, AT1G25400, AT1G26380, AT1G30700, AT1G35180, AT1G51820, AT1G51890, AT1G51920, AT1G55210, AT1G59910, AT1G65690, AT1G68620, AT1G76600,
AT1G78210, AT2G04400, AT2G16900, AT2G27660, AT2G30550, AT2G39360, AT2G41380, AT2G42360, AT3G02840, AT3G03990, AT3G04640, AT3G09010, AT3G13310, AT3G18250, AT3G19030, AT3G22160, AT3G22600, AT3G44590, AT3G47540, AT3G50900, AT3G51450, AT3G55470, AT3G55840, AT3G56880, AT3G57450,
AT4G08850, AT4G16260, AT4G20460, AT4G21865, AT4G22470, AT4G25030, AT4G25830, AT4G25900, AT4G30470, AT4G35320, AT4G36500, AT5G03610, AT5G05190, AT5G06750, AT5G10750, AT5G10760, AT5G12420, AT5G17630, AT5G18750, AT5G24760, AT5G37740, AT5G38710, AT5G38900, AT5G44390, AT5G47330,
AT5G47730, AT5G52810, AT5G53110, AT5G58150, AT5G63680, ATDAD1, ATMG01200, B120, BAG1, BIP3, CAD9, CAF1a, CCR2, CDPK1, CER10, CER2, CER3, CHI, CHX16, CIPK8, CLH1, CRF11, CYP71A13, CYP86A2, DIC2,
DLAH, EDA9, ERF4, EXL4, EXLA1, EXO70H1, FAH1, FMO1, GAD4, GBF6, GID1B, GLP5, GLR2.5, GPAT4, GPT2, GPX2, GRX480, GSTU11, GSTU4, HA2, HCD1, HLECRK, JAZ1, KCR1, KCS1,
KCS10, KCS20, KCS3, LACS3, LCAT3, LHT7, LOX3, LOX4, LTP2, LTPG1, MKS1, MSRB7, MSRB9, MSS3, MYB15, MYB4, NAC047, NADP-ME2, NIMIN1, NRT2.6, OMT1, PAD3, PAL1, PAL2, PAS2,
PBP1, PCR2, PER4, PHF1, PHI-1, PHT1;4, PK1B, PLL4, PMT5, PR5, PS2, PSK2, PSK4, RABA1f, RDUF1, RDUF2, RHL41, SBT3.3, SIP1A, SPX1, SRG3, SS2, STZ, SULTR1;2, TAT3,
TCH4, UCP5, UGT73B1, WAKL10, WRKY11, WRKY17, WRKY22, WRKY48, WRKY54, XGD1, ZAT11, ZCF37, ZF3

Collection: Literature
